Curated chemical-gene interactions, Comparative Toxicogenomics Database (part 2 of 2)
Organism: Mus musculus

- the compound inhibits the reaction [Dietary Fats affects the expression of ME1 mRNA] (PMID 29669109)
- PPARA protein inhibits the reaction [the compound results in increased expression of MET protein] (PMID 15363585)
- PPARA protein inhibits the reaction [the compound results in decreased expression of MPP3 mRNA] (PMID 15363585)
- Methionine inhibits the reaction [[the compound results in decreased methylation of MYC promoter] which results in increased expression of MYC mRNA] (PMID 10774822, 10774822)
- Methionine inhibits the reaction [the compound results in increased expression of MYC protein] (PMID 10774822)
- [the compound results in decreased methylation of MYC promoter] which results in increased expression of MYC mRNA (PMID 10402556, 10402556, 10774822)
- sulforaphane inhibits the reaction [the compound results in increased expression of MYD88 protein] (PMID 33007382)
- sulforaphane inhibits the reaction [the compound results in decreased expression of NFE2L2 mRNA] (PMID 32073640)
- sulforaphane inhibits the reaction [the compound results in decreased expression of NFE2L2 protein] (PMID 32073640, 33007382)
- PPARA protein inhibits the reaction [the compound results in increased expression of NFKB1 mRNA] (PMID 20709644)
- PPARA protein inhibits the reaction [the compound results in increased expression of NFKB1 protein] (PMID 20709644)
- Sirolimus inhibits the reaction [the compound results in increased expression of NLRP3 mRNA] (PMID 36849104)
- sulforaphane inhibits the reaction [the compound results in increased expression of NOS2 protein] (PMID 32073640)
- [TEMPOL-H co-treated with the compound] results in decreased expression of NOS3 protein (PMID 31068537)
- N-(benzyloxycarbonyl)-phenylalanyl-tyrosinal inhibits the reaction [the compound results in decreased expression of NPHS1 protein] (PMID 33132242)
- PPARA protein inhibits the reaction [the compound results in decreased expression of NR5A2 mRNA] (PMID 15363585)
- PPARA protein inhibits the reaction [the compound results in increased expression of PDGFB protein] (PMID 15363585)
- PPARA protein inhibits the reaction [the compound results in decreased expression of POR mRNA] (PMID 15363585)
- PPARA affects the susceptibility to the compound (PMID 26136231)
- PPARA protein inhibits the reaction [the compound results in decreased expression of PPM1A mRNA] (PMID 15363585)
- PPARA protein inhibits the reaction [the compound results in decreased expression of PPP1CC mRNA] (PMID 15363585)
- PPARA protein inhibits the reaction [the compound results in decreased expression of PPP3CA mRNA] (PMID 15363585)
- PPARA protein inhibits the reaction [the compound results in decreased expression of PTPN22 mRNA] (PMID 15363585)
- PPARA protein inhibits the reaction [the compound results in decreased expression of PTPRA mRNA] (PMID 15363585)
- PPARA protein inhibits the reaction [the compound results in decreased expression of SERPINA3N mRNA] (PMID 15363585)
- PPARA protein inhibits the reaction [the compound results in decreased expression of SERPINE1 mRNA] (PMID 15363585)
- PPARA protein inhibits the reaction [the compound results in decreased expression of SF1 mRNA] (PMID 15363585)
- PPARA protein inhibits the reaction [the compound results in decreased expression of SKI mRNA] (PMID 15363585)
- PPARA protein inhibits the reaction [the compound results in decreased expression of SPINT2 mRNA] (PMID 15363585)
- PPARA protein inhibits the reaction [the compound results in decreased expression of SQSTM1 mRNA] (PMID 15363585)
- PPARA protein inhibits the reaction [the compound results in decreased expression of TIE1 mRNA] (PMID 15363585)
- PPARA protein inhibits the reaction [the compound results in decreased expression of VAV1 mRNA] (PMID 15363585)
- PPARA protein inhibits the reaction [the compound results in increased expression of PPARG mRNA] (PMID 20709644)
- PPARA protein inhibits the reaction [the compound results in increased expression of PRTN3 protein] (PMID 15363585)
- PPARA protein inhibits the reaction [the compound results in increased expression of RAN protein] (PMID 15363585)
- PPARA protein inhibits the reaction [the compound results in increased expression of RBBP4 protein] (PMID 15363585)
- PPARA protein inhibits the reaction [the compound results in increased expression of RELA mRNA] (PMID 20709644)
- PPARA protein inhibits the reaction [the compound results in increased expression of RELA protein] (PMID 20709644)
- PPARA protein inhibits the reaction [the compound results in increased expression of TCP1 protein] (PMID 15363585)
- PPARA protein inhibits the reaction [the compound results in increased expression of TNFSF12 protein] (PMID 15363585)
- PPARA protein inhibits the reaction [the compound results in increased expression of TOB1 protein] (PMID 15363585)
- PPARA protein results in increased susceptibility to the compound (PMID 10753203, 15363585)
- Sirolimus inhibits the reaction [the compound results in increased expression of PYCARD mRNA] (PMID 36849104)
- N-(benzyloxycarbonyl)-phenylalanyl-tyrosinal inhibits the reaction [the compound results in increased phosphorylation of RELA protein] (PMID 32763311)
- sulforaphane inhibits the reaction [the compound results in increased expression of and results in increased phosphorylation of RELA protein] (PMID 32073640)
- sulforaphane inhibits the reaction [the compound results in increased expression of RELA protein modified form] (PMID 33007382)
- the compound results in increased expression of and results in increased phosphorylation of RELA protein (PMID 32073640)
- [TEMPOL-H co-treated with the compound] results in increased expression of SELE protein (PMID 31068537)
- [the compound co-treated with Mercuric Chloride] results in increased expression of SPP1 protein (PMID 21084432)
- [the compound results in increased abundance of trichloroacetaldehyde] which results in increased expression of TBX21 mRNA (PMID 38518092)
- [the compound co-treated with Dietary Fats] results in increased expression of TGFB1 mRNA (PMID 29669109)
- sulforaphane inhibits the reaction [the compound results in increased expression of TLR4 protein] (PMID 33007382)
- N-((4-dimethylaminophenyl)methyl)-N-(4-isopropylphenyl)-7-methoxy-1,2,3,4-tetrahydronaphthalen-1-carboxamide inhibits the reaction [the compound results in increased expression of TNF protein] (PMID 26095957)
- N-(benzyloxycarbonyl)-phenylalanyl-tyrosinal inhibits the reaction [the compound results in increased expression of TNF protein] (PMID 32763311)
- sulforaphane inhibits the reaction [the compound results in increased expression of TNF mRNA] (PMID 33930529)
- [TEMPOL-H co-treated with the compound] results in increased expression of VCAM1 protein (PMID 31068537)

Effects on cell and tissue processes:
- the compound affects CD4-positive, alpha-beta T cell cytokine production, in CD4-Positive T-Lymphocytes (PMID 28369519)
- [[the compound co-treated with Freund's Adjuvant] results in increased positive regulation of hypersensitivity] which results in increased cell activation involved in immune response, in Liver, Kupffer Cells (PMID 30685357)
- the compound results in increased cell death, in Kidney Tubules, Proximal, Epithelial Cells (PMID 31618666)
- N-((4-dimethylaminophenyl)methyl)-N-(4-isopropylphenyl)-7-methoxy-1,2,3,4-tetrahydronaphthalen-1-carboxamide inhibits the reaction [the compound results in increased cell population proliferation], in Kidney Glomerulus (PMID 26095957)
- the compound results in increased cell population proliferation, in Kidney Glomerulus (PMID 26095957)
- N-(benzyloxycarbonyl)-phenylalanyl-tyrosinal inhibits the reaction [the compound results in decreased creatinine metabolic process], in Serum (PMID 33132242)
- N-(benzyloxycarbonyl)-phenylalanyl-tyrosinal inhibits the reaction [[the compound results in decreased creatinine metabolic process] which results in increased abundance of Creatinine], in Serum (PMID 33132242)
- the compound results in decreased creatinine metabolic process, in Serum (PMID 33132242)
- [the compound results in decreased creatinine metabolic process] which results in increased abundance of Creatinine, in Serum (PMID 33132242)
- the compound results in increased detection of oxidative stress, in Liver (PMID 36849104)
- [the compound results in increased detection of oxidative stress] which results in increased abundance of Malondialdehyde, in Liver (PMID 36849104)
- N-(benzyloxycarbonyl)-phenylalanyl-tyrosinal inhibits the reaction [the compound results in decreased glomerular filtration], in Kidney Glomerulus (PMID 32763311)
- N-(benzyloxycarbonyl)-phenylalanyl-tyrosinal inhibits the reaction [[the compound results in decreased glomerular filtration] which results in decreased degradation of CST3 protein], in Kidney (PMID 32763311)
- N-(benzyloxycarbonyl)-phenylalanyl-tyrosinal inhibits the reaction [[the compound results in decreased glomerular filtration] which results in increased abundance of Creatinine], in Serum (PMID 32763311)
- N-(benzyloxycarbonyl)-phenylalanyl-tyrosinal inhibits the reaction [[the compound results in decreased glomerular filtration] which results in increased abundance of Urea], in Serum (PMID 32763311)
- the compound results in decreased glomerular filtration, in Kidney Glomerulus (PMID 32763311)
- [the compound results in decreased glomerular filtration] which results in decreased degradation of CST3 protein, in Kidney (PMID 32763311)
- [the compound results in decreased glomerular filtration] which results in increased abundance of Creatinine, in Serum (PMID 32763311)
- [the compound results in decreased glomerular filtration] which results in increased abundance of Urea, in Serum (PMID 32763311)
- the compound results in increased hypermethylation of CpG island, in CD4-Positive T-Lymphocytes (PMID 27553676)
- sulforaphane inhibits the reaction [[the compound results in decreased tolerance induction to self antigen] which results in increased immunoglobulin mediated immune response], in Serum (PMID 33007382)
- sulforaphane inhibits the reaction [[[the compound results in increased abundance of 4-hydroxy-2-nonenal] which results in increased protein modification process] which results in increased immunoglobulin mediated immune response], in Serum (PMID 33007382)
- sulforaphane inhibits the reaction [[[[the compound results in increased abundance of 4-hydroxy-2-nonenal] which results in increased protein modification process] which results in increased immunoglobulin mediated immune response] which results in increased abundance of Antigen-Antibody Complex], in Serum (PMID 33007382)
- [the compound results in decreased tolerance induction to self antigen] which results in increased immunoglobulin mediated immune response, in Serum (PMID 33007382)
- [[the compound results in increased abundance of 4-hydroxy-2-nonenal] which results in increased protein modification process] which results in increased immunoglobulin mediated immune response, in Serum (PMID 33007382)
- [[[the compound results in increased abundance of 4-hydroxy-2-nonenal] which results in increased protein modification process] which results in increased immunoglobulin mediated immune response] which results in increased abundance of Antigen-Antibody Complex, in Serum (PMID 33007382)
- the compound results in increased inflammatory response, in Liver, Lymphocytes (PMID 33930529)
- the compound results in increased inflammatory response, in Kidney, Lymphocytes (PMID 33930529)
- [the compound results in increased inflammatory response] which results in increased lymphocyte migration, in Liver, Lymphocytes (PMID 33930529)
- [the compound results in increased inflammatory response] which results in increased lymphocyte migration, in Kidney, Lymphocytes (PMID 33930529)
- N-((4-dimethylaminophenyl)methyl)-N-(4-isopropylphenyl)-7-methoxy-1,2,3,4-tetrahydronaphthalen-1-carboxamide inhibits the reaction [the compound results in increased leukocyte migration involved in inflammatory response], in Kidney (PMID 26095957)
- the compound results in increased leukocyte migration involved in inflammatory response, in Kidney (PMID 26095957)
- [TEMPOL-H co-treated with the compound] results in increased lipid catabolic process, in Kidney (PMID 31068537)
- [[TEMPOL-H co-treated with the compound] results in increased lipid catabolic process] which results in increased abundance of Malondialdehyde, in Kidney (PMID 31068537)
- the compound results in increased lipid catabolic process, in Kidney (PMID 31068537)
- [the compound results in increased lipid catabolic process] which results in increased abundance of Malondialdehyde, in Kidney (PMID 31068537)
- Trichloroacetic Acid affects the reaction [the compound affects metabolic process], in Serum (PMID 23575800)
- Trichloroacetic Acid affects the reaction [the compound affects metabolic process], in Urine (PMID 23575800)
- Carbenoxolone inhibits the reaction [the compound results in increased monocyte extravasation], in Skin (PMID 38485042)
- the compound results in increased monocyte extravasation, in Skin (PMID 38485042)
- the compound results in decreased motor behavior, in Brain (PMID 37669148)
- N-(benzyloxycarbonyl)-phenylalanyl-tyrosinal inhibits the reaction [the compound results in increased negative regulation of cell projection organization], in Podocytes, Cell Surface Extensions (PMID 33132242)
- the compound results in increased negative regulation of cell projection organization, in Podocytes, Cell Surface Extensions (PMID 33132242)
- the compound affects negative regulation of fatty acid metabolic process, in Urine (PMID 23575800)
- Carbenoxolone inhibits the reaction [the compound results in increased neutrophil extravasation], in Skin (PMID 38485042)
- the compound results in increased neutrophil extravasation, in Skin (PMID 38485042)
- [TEMPOL-H co-treated with the compound] results in decreased nitric oxide biosynthetic process, in Kidney (PMID 31068537)
- the compound results in decreased nitric oxide biosynthetic process, in Kidney (PMID 31068537)
- [TEMPOL-H co-treated with the compound] results in decreased nitric-oxide synthase biosynthetic process, in Kidney (PMID 31068537)
- the compound results in decreased nitric-oxide synthase biosynthetic process, in Kidney (PMID 31068537)
- the compound affects phosphatidylcholine metabolic process, in Serum (PMID 23575800)
- the compound affects phospholipid homeostasis, in Serum (PMID 23575800)
- MIR1825 promotes the reaction [the compound results in increased positive regulation of cell population proliferation], in Liver, Cell Line (PMID 28013219)
- the compound results in increased positive regulation of cell population proliferation, in Liver, Cell Line (PMID 28013219)
- N-(benzyloxycarbonyl)-phenylalanyl-tyrosinal inhibits the reaction [the compound results in increased positive regulation of complement activation], in Kidney Glomerulus (PMID 32763311)
- N-(benzyloxycarbonyl)-phenylalanyl-tyrosinal inhibits the reaction [[the compound results in increased positive regulation of complement activation] which affects the localization of C3 protein], in Kidney Glomerulus (PMID 32763311)
- N-(benzyloxycarbonyl)-phenylalanyl-tyrosinal inhibits the reaction [[the compound results in increased positive regulation of complement activation] which affects the localization of C3 protein modified form], in Kidney Glomerulus (PMID 32763311)
- the compound results in increased positive regulation of complement activation, in Kidney Glomerulus (PMID 32763311)
- [the compound results in increased positive regulation of complement activation] which affects the localization of C3 protein, in Kidney Glomerulus (PMID 32763311)
- [the compound results in increased positive regulation of complement activation] which affects the localization of C3 protein modified form, in Kidney Glomerulus (PMID 32763311)
- icatibant inhibits the reaction [[[the compound co-treated with Freund's Adjuvant] results in increased positive regulation of hypersensitivity] which results in increased expression of IL1B mRNA], in Liver, Kupffer Cells, Cells, Cultured (PMID 30685357)
- icatibant inhibits the reaction [[[the compound co-treated with Freund's Adjuvant] results in increased positive regulation of hypersensitivity] which results in increased expression of IL1B protein], in Liver (PMID 30685357)
- icatibant inhibits the reaction [[[the compound co-treated with Freund's Adjuvant] results in increased positive regulation of hypersensitivity] which results in increased expression of IL6 mRNA], in Liver, Kupffer Cells, Cells, Cultured (PMID 30685357)
- icatibant inhibits the reaction [[[the compound co-treated with Freund's Adjuvant] results in increased positive regulation of hypersensitivity] which results in increased expression of IL6 protein], in Liver (PMID 30685357)
- icatibant inhibits the reaction [[[the compound co-treated with Freund's Adjuvant] results in increased positive regulation of hypersensitivity] which results in increased expression of TNF mRNA], in Liver, Kupffer Cells, Cells, Cultured (PMID 30685357)
- icatibant inhibits the reaction [[[the compound co-treated with Freund's Adjuvant] results in increased positive regulation of hypersensitivity] which results in increased expression of TNF protein], in Liver (PMID 30685357)
- icatibant inhibits the reaction [[[the compound co-treated with Freund's Adjuvant] results in increased positive regulation of hypersensitivity] which results in increased phosphorylation of MAPK1 protein], in Liver (PMID 30685357)
- icatibant inhibits the reaction [[[the compound co-treated with Freund's Adjuvant] results in increased positive regulation of hypersensitivity] which results in increased phosphorylation of MAPK1 protein], in Liver, Kupffer Cells, Cells, Cultured (PMID 30685357)
- icatibant inhibits the reaction [[[the compound co-treated with Freund's Adjuvant] results in increased positive regulation of hypersensitivity] which results in increased phosphorylation of MAPK3 protein], in Liver (PMID 30685357)
- icatibant inhibits the reaction [[[the compound co-treated with Freund's Adjuvant] results in increased positive regulation of hypersensitivity] which results in increased phosphorylation of MAPK3 protein], in Liver, Kupffer Cells, Cells, Cultured (PMID 30685357)
- icatibant inhibits the reaction [[[the compound co-treated with Freund's Adjuvant] results in increased positive regulation of hypersensitivity] which results in increased phosphorylation of MAPK8 protein], in Liver (PMID 30685357)
- icatibant inhibits the reaction [[[the compound co-treated with Freund's Adjuvant] results in increased positive regulation of hypersensitivity] which results in increased phosphorylation of MAPK8 protein], in Liver, Kupffer Cells, Cells, Cultured (PMID 30685357)
- icatibant inhibits the reaction [[[the compound co-treated with Freund's Adjuvant] results in increased positive regulation of hypersensitivity] which results in increased phosphorylation of MAPK9 protein], in Liver (PMID 30685357)
- icatibant inhibits the reaction [[[the compound co-treated with Freund's Adjuvant] results in increased positive regulation of hypersensitivity] which results in increased phosphorylation of MAPK9 protein], in Liver, Kupffer Cells, Cells, Cultured (PMID 30685357)
- icatibant inhibits the reaction [[[the compound co-treated with Freund's Adjuvant] results in increased positive regulation of hypersensitivity] which results in increased phosphorylation of STAT3 protein], in Liver (PMID 30685357)
- icatibant inhibits the reaction [[[the compound co-treated with Freund's Adjuvant] results in increased positive regulation of hypersensitivity] which results in increased positive regulation of p38MAPK cascade], in Liver, Kupffer Cells, Cells, Cultured (PMID 30685357)
- [the compound co-treated with Freund's Adjuvant co-treated with icatibant] results in increased positive regulation of hypersensitivity, in Skin (PMID 30685357)
- [[the compound co-treated with Freund's Adjuvant co-treated with icatibant] results in increased positive regulation of hypersensitivity] which results in increased expression of BDKRB2 protein, in Skin (PMID 30685357)
- [[the compound co-treated with Freund's Adjuvant co-treated with icatibant] results in increased positive regulation of hypersensitivity] which results in increased expression of IL1B mRNA, in Liver, Kupffer Cells, Cells, Cultured (PMID 30685357)
- [[the compound co-treated with Freund's Adjuvant co-treated with icatibant] results in increased positive regulation of hypersensitivity] which results in increased expression of IL6 mRNA, in Liver, Kupffer Cells, Cells, Cultured (PMID 30685357)
- [[the compound co-treated with Freund's Adjuvant co-treated with icatibant] results in increased positive regulation of hypersensitivity] which results in increased secretion of KNG1 protein modified form, in Skin (PMID 30685357)
- [the compound co-treated with Freund's Adjuvant] results in increased positive regulation of hypersensitivity, in Skin (PMID 30685357)
- [[the compound co-treated with Freund's Adjuvant] results in increased positive regulation of hypersensitivity] which results in increased expression of BDKRB2 protein, in Liver (PMID 30685357)
- [[the compound co-treated with Freund's Adjuvant] results in increased positive regulation of hypersensitivity] which results in increased expression of IL1B mRNA, in Liver, Kupffer Cells, Cells, Cultured (PMID 30685357)
- [[the compound co-treated with Freund's Adjuvant] results in increased positive regulation of hypersensitivity] which results in increased expression of IL1B protein, in Liver (PMID 30685357)
- [[the compound co-treated with Freund's Adjuvant] results in increased positive regulation of hypersensitivity] which results in increased expression of IL6 mRNA, in Liver, Kupffer Cells, Cells, Cultured (PMID 30685357)
- [[the compound co-treated with Freund's Adjuvant] results in increased positive regulation of hypersensitivity] which results in increased expression of IL6 protein, in Liver (PMID 30685357)
- [[the compound co-treated with Freund's Adjuvant] results in increased positive regulation of hypersensitivity] which results in increased expression of TNF mRNA, in Liver, Kupffer Cells, Cells, Cultured (PMID 30685357)
- [[the compound co-treated with Freund's Adjuvant] results in increased positive regulation of hypersensitivity] which results in increased expression of TNF protein, in Liver (PMID 30685357)
- [[the compound co-treated with Freund's Adjuvant] results in increased positive regulation of hypersensitivity] which results in increased phosphorylation of MAPK1 protein, in Liver (PMID 30685357)
- [[the compound co-treated with Freund's Adjuvant] results in increased positive regulation of hypersensitivity] which results in increased phosphorylation of MAPK1 protein, in Liver, Kupffer Cells, Cells, Cultured (PMID 30685357)
- [[the compound co-treated with Freund's Adjuvant] results in increased positive regulation of hypersensitivity] which results in increased phosphorylation of MAPK3 protein, in Liver (PMID 30685357)
- [[the compound co-treated with Freund's Adjuvant] results in increased positive regulation of hypersensitivity] which results in increased phosphorylation of MAPK3 protein, in Liver, Kupffer Cells, Cells, Cultured (PMID 30685357)
- [[the compound co-treated with Freund's Adjuvant] results in increased positive regulation of hypersensitivity] which results in increased phosphorylation of MAPK8 protein, in Liver (PMID 30685357)
- [[the compound co-treated with Freund's Adjuvant] results in increased positive regulation of hypersensitivity] which results in increased phosphorylation of MAPK8 protein, in Liver, Kupffer Cells (PMID 30685357)
- [[the compound co-treated with Freund's Adjuvant] results in increased positive regulation of hypersensitivity] which results in increased phosphorylation of MAPK9 protein, in Liver (PMID 30685357)
- [[the compound co-treated with Freund's Adjuvant] results in increased positive regulation of hypersensitivity] which results in increased phosphorylation of MAPK9 protein, in Liver, Kupffer Cells, Cells, Cultured (PMID 30685357)
- [[the compound co-treated with Freund's Adjuvant] results in increased positive regulation of hypersensitivity] which results in increased phosphorylation of STAT3 protein, in Liver (PMID 30685357)
- [[the compound co-treated with Freund's Adjuvant] results in increased positive regulation of hypersensitivity] which results in increased positive regulation of p38MAPK cascade, in Liver, Kupffer Cells, Cells, Cultured (PMID 30685357)
- [[the compound co-treated with Freund's Adjuvant] results in increased positive regulation of hypersensitivity] which results in increased secretion of KNG1 protein modified form, in Liver, Kupffer Cells, Cells, Cultured (PMID 30685357)
- Carbenoxolone inhibits the reaction [the compound results in increased positive regulation of inflammatory response], in Skin (PMID 38485042)
- the compound results in increased positive regulation of inflammatory response, in Skin (PMID 38485042)
- the compound affects positive regulation of interleukin-17 production, in Serum (PMID 22490199)
- the compound affects positive regulation of interleukin-6 production, in Serum (PMID 22490199)
- the compound results in increased positive regulation of neuron death, in Substantia Nigra, Dopaminergic Neurons (PMID 37669148)
- N-(benzyloxycarbonyl)-phenylalanyl-tyrosinal inhibits the reaction [the compound results in increased positive regulation of p38MAPK cascade], in Kidney Glomerulus (PMID 32763311)
- the compound results in increased positive regulation of p38MAPK cascade, in Kidney Glomerulus (PMID 32763311)
- the compound affects positive regulation of T-helper 17 cell differentiation, in Spleen (PMID 22490199)
- Acetylcysteine inhibits the reaction [the compound results in increased protein lipidation], in Liver (PMID 36849104)
- Sirolimus promotes the reaction [the compound results in increased protein lipidation], in Liver (PMID 36849104)
- the compound results in increased protein lipidation, in Liver (PMID 36849104)
- sulforaphane inhibits the reaction [[the compound results in increased abundance of 4-hydroxy-2-nonenal] which results in increased protein modification process], in Serum (PMID 33007382)
- [the compound results in increased abundance of 4-hydroxy-2-nonenal] which results in increased protein modification process, in Serum (PMID 33007382)
- sulforaphane inhibits the reaction [the compound results in increased protein oxidation], in Serum (PMID 33007382)
- the compound results in increased protein oxidation, in Liver (PMID 33930529)
- the compound results in increased protein oxidation, in Serum (PMID 33007382)
- [[[the compound results in increased abundance of trichloroacetaldehyde] which affects regulation of DNA methylation] which affects regulation of gene expression] which affects regulation of T-helper 1 cell differentiation, in Th1 Cells (PMID 38518092)
- the compound affects regulation of peroxisome proliferator activated receptor signaling pathway, in Liver (PMID 23575800)
- [TEMPOL-H co-treated with the compound] results in increased sensitization, in Skin (PMID 31068537)
- the compound results in increased sensitization, in Skin (PMID 31068537)
- sulforaphane inhibits the reaction [the compound results in decreased tolerance induction to self antigen], in Serum (PMID 33007382)
- the compound results in decreased tolerance induction to self antigen, in Serum (PMID 33007382)
- N-(benzyloxycarbonyl)-phenylalanyl-tyrosinal inhibits the reaction [the compound results in decreased urate metabolic process], in Serum (PMID 33132242)
- N-(benzyloxycarbonyl)-phenylalanyl-tyrosinal inhibits the reaction [[the compound results in decreased urate metabolic process] which results in increased abundance of Urea], in Serum (PMID 33132242)
- the compound results in decreased urate metabolic process, in Serum (PMID 33132242)
- [the compound results in decreased urate metabolic process] which results in increased abundance of Urea, in Serum (PMID 33132242)
- the compound results in decreased walking behavior, in Brain (PMID 37669148)

Compound: Trichloroethylene (MeSH D014241)
